# Agtr1-Arrb1 complex
Organism: Rattus norvegicus
Source: CORUM 5.0

Subunits:
- Agtr1
- Arrb1